GlmR transcriptional regulator (glmR, PA5550)

Organism: Pseudomonas aeruginosa PAO1
Location: Cytoplasmic
General function: regulation of transcription, DNA-templated, positive regulation of cell motility, regulation of polysaccharide biosynthetic process, negative regulation of transcription, DNA-templated, positive regulation of cilium assembly
Specific function: sequence-specific DNA binding transcription factor activity

Gene Ontology:
Component: intracellular
Function: sequence-specific DNA binding transcription factor activity
Process: regulation of transcription, DNA-templated; positive regulation of cell motility; regulation of polysaccharide biosynthetic process; negative regulation of transcription, DNA-templated; positive regulation of cilium assembly